Curated chemical-gene interactions, Comparative Toxicogenomics Database
Organism: Homo sapiens

Interactions in context:
- ECHS1 gene mutant form results in increased abundance of the compound (PMID 25125611)
- HIBCH gene mutant form results in increased abundance of the compound (PMID 25125611)

Compound: acryloyl-coenzyme A (MeSH C047011)
